RHEA:22408: dimethylallyltranstransferase

Enzyme classification: EC 2.5.1.1, dimethylallyltranstransferase
Equation: isopentenyl diphosphate + dimethylallyl diphosphate = (2E)-geranyl diphosphate + diphosphate
Left side:
- isopentenyl diphosphate [isopentenyl diphosphate(3−)]: CHEBI:128769; formula C5H9O7P2, charge -3; SMILES C=C(C)CCOP(=O)([O-])OP(=O)([O-])[O-]
- dimethylallyl diphosphate [prenyl diphosphate(3−)]: CHEBI:57623; formula C5H9O7P2, charge -3; SMILES CC(C)=CCOP(=O)([O-])OP(=O)([O-])[O-]
Right side:
- (2E)-geranyl diphosphate [geranyl diphosphate(3−)]: CHEBI:58057; formula C10H17O7P2, charge -3; SMILES CC(C)=CCC/C(C)=C/COP(=O)([O-])OP(=O)([O-])[O-]
- diphosphate [diphosphate(3−)]: CHEBI:33019; formula HO7P2, charge -3; SMILES O=P([O-])([O-])OP(=O)([O-])O
Reaction SMILES (left to right): C=C(C)CCOP(=O)([O-])OP(=O)([O-])[O-].CC(C)=CCOP(=O)([O-])OP(=O)([O-])[O-]>>CC(C)=CCC/C(C)=C/COP(=O)([O-])OP(=O)([O-])[O-].O=P([O-])([O-])OP(=O)([O-])O
Status: approved, chemically balanced.
Gene Ontology function: GO:0004161 dimethylallyltranstransferase activity
Cross-references: EcoCyc GPPSYN-RXN; MetaCyc GPPSYN-RXN; Reactome R-HSA-191322.5; Reactome R-HSA-9717834.4; KEGG R01658

Enzymes curated in Swiss-Prot (104 proteins, 70 organisms):
- Arabidopsis thaliana (Mouse-ear cress): GGPPS2, Heterodimeric geranylgeranyl pyrophosphate synthase large subunit 2 (O04046); GGPP6, Geranylgeranyl pyrophosphate synthase 6, mitochondrial (O22043); GGPPS1, Heterodimeric geranylgeranyl pyrophosphate synthase large subunit 1, chloroplastic (P34802); FPS1, Farnesyl pyrophosphate synthase 1, mitochondrial (Q09152); FPS2, Farnesyl pyrophosphate synthase 2 (Q43315); At3g32040, Geranylgeranyl pyrophosphate synthase 12, chloroplastic (Q9LHR4); At3g29430, Geranylgeranyl pyrophosphate synthase 11, chloroplastic (Q9LIA0); At3g20160, Geranylgeranyl pyrophosphate synthase 10, mitochondrial (Q9LJY2); At3g14510, Putative geranylgeranyl pyrophosphate synthase 8, chloroplastic (Q9LRR0); GGPP3, Geranylgeranyl pyrophosphate synthase 3, chloroplastic (Q9LUD9); GGPPS9, Geranylgeranyl pyrophosphate synthase 9, chloroplastic (Q9LUE1); GGPP4, Geranylgeranyl pyrophosphate synthase 4 (Q9SLG2; physiological direction left-to-right; experimental; PMID:10759500, PMID:23729351); At2g18620, Geranylgeranyl pyrophosphate synthase 7, chloroplastic (Q9ZU77)
- Artemisia annua (Sweet wormwood): FPS1, Farnesyl pyrophosphate synthase (P49350; physiological direction left-to-right; experimental; PMID:8682304)
- Capsicum annuum (Capsicum pepper): GGPS1, Geranylgeranyl pyrophosphate synthase, chloroplastic (P80042; experimental; PMID:1303794)
- Diaporthe amygdali (Fusicoccum amygdali): GGS-D, Geranylgeranyl pyrophosphate synthase D (B2DBE9; experimental; PMID:18391465); amyG, Geranylgeranyl pyrophosphate synthase amyG (W6JPP9; by similarity)
- Fischerella ambigua (strain UTEX 1903): ambP2, Dimethylallyltranstransferase (V5TF61; physiological direction left-to-right; experimental; PMID:24180436)
- Geoglobus acetivorans: GACE_1337, Geranylgeranyl pyrophosphate synthase (A0A0A7GEY4; experimental; PMID:30062607)
- Homo sapiens (Human): GGPS1, Geranylgeranyl pyrophosphate synthase (O95749; experimental; PMID:16698791); FDPS, Farnesyl pyrophosphate synthase (P14324; experimental; PMID:16684881)
- Melampsora larici-populina (strain 98AG31 / pathotype 3-4-7) (Poplar leaf rust fungus): GGDPS, Geranylgeranyl pyrophosphate synthase (A0A858E7G0; physiological direction left-to-right; experimental; PMID:32913319)
- Melampsora lini (Rust fungus) (Xyloma lini): GGDPS, Geranylgeranyl pyrophosphate synthase (A0A858E6N7; physiological direction left-to-right; experimental; PMID:32913319)
- Mucor circinelloides f. lusitanicus (Mucor racemosus var. lusitanicus): carG, Geranylgeranyl pyrophosphate synthase (Q9P885; experimental; PMID:12695851)
- Mycobacterium tuberculosis (strain ATCC 25618 / H37Rv): grcC2, Dimethylallyltranstransferase (O05572; physiological direction left-to-right; experimental; PMID:21237161, PMID:30301210); idsA2, (2E,6E)-farnesyl diphosphate synthase (O53507; physiological direction left-to-right; experimental; PMID:32495977)
- Picosynechococcus sp. (strain ATCC 27264 / PCC 7002 / PR-6) (Agmenellum quadruplicatum): crtE, Geranylgeranyl pyrophosphate synthase (B1XJV9; physiological direction left-to-right; experimental; PMID:32523588)
- Saccharomyces cerevisiae (strain ATCC 204508 / S288c) (Baker's yeast): ERG20, Farnesyl pyrophosphate synthase (P08524; physiological direction left-to-right; experimental; PMID:8096487); BTS1, Geranylgeranyl pyrophosphate synthase BTS1 (Q12051)
- African swine fever virus (isolate Pig/Kenya/KEN-50/1950) (ASFV): Ken-086, Trans-prenyltransferase (P0C9E2)
- African swine fever virus (isolate Tick/Malawi/Lil 20-1/1983) (ASFV): Mal-082, Trans-prenyltransferase (Q8V9T7)
- African swine fever virus (isolate Tick/South Africa/Pretoriuskop Pr4/1996) (ASFV): Pret-086, Trans-prenyltransferase (P0C9E0)
- African swine fever virus (isolate Warthog/Namibia/Wart80/1980) (ASFV): War-084, Trans-prenyltransferase (P0C9E1)
- African swine fever virus (strain Badajoz 1971 Vero-adapted) (Ba71V) (ASFV): Ba71V-074, Trans-prenyltransferase (Q65164)
- Apiospora sacchari (Arthrinium sacchari): dpasD, Geranylgeranyl pyrophosphate synthase dpasD (P9WEX3; by similarity)
- Artemisia spiciformis (Snowfield sagebrush) (Artemisia tridentata spiciformis): FDS-5, Monoterpene synthase FDS-5, chloroplastic (Q7XYS8); FDS-1, Farnesyl diphosphate synthase 1 (Q7XYS9); FDS-2, Farnesyl diphosphate synthase 2 (Q7XYT0)
- Aspergillus flavus: atmG, Geranylgeranyl pyrophosphate synthase atmG (Q672V6; by similarity)
- Aspergillus fumigatus (strain ATCC MYA-4609 / CBS 101355 / FGSC A1100 / Af293) (Neosartorya fumigata): spyE, Geranylgeranyl pyrophosphate synthase spyE (Q4WBI4; by similarity); erg20, Farnesyl pyrophosphate synthase erg20 (Q4WEB8; physiological direction left-to-right; curator inference; PMID:16110826)
- Aspergillus nidulans (strain FGSC A4 / ATCC 38163 / CBS 112.46 / NRRL 194 / M139) (Emericella nidulans): AN1592, Geranylgeranyl pyrophosphate synthase AN1592 (A0A1U8QLG8; by similarity)
- Aspergillus versicolor: cle6, Geranylgeranyl pyrophosphate synthase cle6 (A0A3S5XFG0; by similarity)
- Bos taurus (Bovine): GGPS1, Geranylgeranyl pyrophosphate synthase (P56966); FDPS, Farnesyl pyrophosphate synthase (Q8WMY2)
- Candida albicans (strain SC5314 / ATCC MYA-2876) (Yeast): ERG20, Farnesyl pyrophosphate synthase (A0A1D8PH78; physiological direction left-to-right; curator inference; PMID:14653518)
- Cannabis sativa (Hemp) (Marijuana): FPPS2, Farnesyl pyrophosphate synthase 2 (A0A1V0QSH7; physiological direction left-to-right; by similarity); FPPS1, Farnesyl pyrophosphate synthase 1 (A0A7J6HWR9; physiological direction left-to-right; by similarity)
- Catharanthus roseus (Madagascar periwinkle) (Vinca rosea): GGPS1, Geranylgeranyl pyrophosphate synthase, chloroplastic (Q42698)
- Claviceps paspali (Rye ergot fungus): idtG, Geranylgeranyl pyrophosphate synthase idtG (J7FIX8; by similarity)
- Clitopilus passeckerianus (Pleurotus passeckerianus): GGPS, Geranylgeranyl pyrophosphate synthase (A0A2L0VXR5; by similarity)
- Clitopilus pseudopiperitus (Rhodocybe pseudopiperita): ple4, Geranylgeranyl pyrophosphate synthase (A0A6S6QJ62; by similarity)
- Colletotrichum higginsianum (strain IMI 349063) (Crucifer anthracnose fungus): dpchD, Geranylgeranyl pyrophosphate synthase dpchD (H1VQB1; by similarity)
- Dictyostelium discoideum (Social amoeba): ggps1, Geranylgeranyl pyrophosphate synthase (Q54BK1); DDB_G0278823, Probable farnesyl diphosphate synthase DDB_G0278823 (Q54XP1); DDB_G0268742, Probable farnesyl diphosphate synthase DDB_G0268742 (Q55EU7); fps, Farnesyl diphosphate synthase (Q9NH03)
- Epichloe festucae (strain Fl1): ltmG, Geranylgeranyl pyrophosphate synthase ltmG (Q56RZ3; by similarity)
- Epichloe festucae var. lolii (Neotyphodium lolii) (Acremonium lolii): ltmG, Geranylgeranyl pyrophosphate synthase ltmG (Q56RZ7; by similarity)
- Eremothecium gossypii (strain ATCC 10895 / CBS 109.51 / FGSC 9923 / NRRL Y-1056) (Yeast) (Ashbya gossypii): BTS1, Geranylgeranyl pyrophosphate synthase (Q758K0)
- Fusarium fujikuroi (Bakanae and foot rot disease fungus) (Gibberella fujikuroi): FPPS, Farnesyl pyrophosphate synthase (Q92235); GGS, Geranylgeranyl pyrophosphate synthase (Q92236)
- Gallus gallus (Chicken): FDPS, Farnesyl pyrophosphate synthase (P08836)
- Ganoderma lucidum (Ling zhi medicinal fungus) (Bracket fungus): FPS, Farnesyl pyrophosphate synthase (B4YA15; physiological direction left-to-right; by similarity)
- Gibberella fujikuroi (strain CBS 195.34 / IMI 58289 / NRRL A-6831) (Bakanae and foot rot disease fungus) (Fusarium fujikuroi): GGS2, Geranylgeranyl pyrophosphate synthase 2 (S0E627; by similarity)
- Gibberella zeae (strain ATCC MYA-4620 / CBS 123657 / FGSC 9075 / NRRL 31084 / PH-1) (Wheat head blight fungus) (Fusarium graminearum): dpfgD, Geranylgeranyl pyrophosphate synthase dpfgD (I1RL14; by similarity); ERG20, Farnesyl pyrophosphate synthase ERG20 (V6RG22; physiological direction left-to-right; curator inference; PMID:30874562)
- Helianthus annuus (Common sunflower): FPS1, Farnesyl pyrophosphate synthase (O64905)
- Hericium erinaceus (Lion's mane mushroom) (Hydnum erinaceus): eriE, Geranylgeranyl pyrophosphate synthase AN1592 (A0A1V0QSA8; by similarity)
- Hevea brasiliensis (Para rubber tree) (Siphonia brasiliensis): GGPS, Geranylgeranyl pyrophosphate synthase, chloroplastic (Q94ID7)
- Hypoxylon pulicicidum: ggs1, Geranylgeranyl pyrophosphate synthase (A0A2I6PJ05; by similarity)
- Ips pini (Pine engraver beetle): GPPS, Geranyl diphosphate synthase (Q58GE8; physiological direction left-to-right; curator inference; PMID:15983375)
- Kluyveromyces lactis (strain ATCC 8585 / CBS 2359 / DSM 70799 / NBRC 1267 / NRRL Y-1140 / WM37) (Yeast) (Candida sphaerica): FPS1, Farnesyl pyrophosphate synthase (P49349)
- Lupinus albus (White lupine) (Lupinus termis): FPS1, Farnesyl pyrophosphate synthase 1 (P49351); FPS2, Farnesyl pyrophosphate synthase 2 (P49352)
- Macrophomina phaseolina (strain MS6) (Charcoal rot fungus): dpmpD, Geranylgeranyl pyrophosphate synthase dpmpD (P9WEW8; by similarity)
- Metarhizium anisopliae (Entomophthora anisopliae): dpmaD, Geranylgeranyl pyrophosphate synthase dpmaD (P9WEX9; by similarity)
- Metarhizium robertsii (strain ARSEF 23 / ATCC MYA-3075) (Metarhizium anisopliae (strain ARSEF 23)): subD, Geranylgeranyl pyrophosphate synthase subD (E9F5E9; by similarity)
- Mus musculus (Mouse): Fdps, Farnesyl pyrophosphate synthase (Q920E5); Ggps1, Geranylgeranyl pyrophosphate synthase (Q9WTN0)
- Neocamarosporium betae (Beet black rot fungus) (Pleospora betae): GGS, Geranylgeranyl pyrophosphate synthase (Q6F5E6; by similarity)
- Neurospora crassa (strain ATCC 24698 / 74-OR23-1A / CBS 708.71 / DSM 1257 / FGSC 987): al-3, Geranylgeranyl pyrophosphate synthase (P24322); fpp, Farnesyl pyrophosphate synthase (Q92250)
- Panax ginseng (Korean ginseng): FPS, Farnesyl pyrophosphate synthase (Q4JHN6; by similarity)
- Parthenium argentatum (Guayule rubber plant): FPS1, Farnesyl pyrophosphate synthase 1 (O24241); FPS2, Farnesyl pyrophosphate synthase 2 (O24242)
- Penicillium aethiopicum: vrtD, Farnesyl pyrophosphate synthase vrtD (D7PHZ5; by similarity)
- Penicillium canescens: olcC, Geranylgeranyl pyrophosphate synthase olcC (P9WEQ2; by similarity)
- Penicillium crustosum (Blue mold fungus): penG, Geranylgeranyl pyrophosphate synthase penG (A0A0E3D8P4; by similarity)
- Penicillium janthinellum (Penicillium vitale): janG, Geranylgeranyl pyrophosphate synthase janG (A0A0E3D8M9; by similarity)
- Penicillium ochrochloron: ptmG, Geranylgeranyl pyrophosphate synthase penG (A0A140JWS2; by similarity)
- Penicillium paxilli: paxG, Geranylgeranyl pyrophosphate synthase paxG (Q9C446; by similarity)
- Penicillium shearii (Eupenicillium shearii): esdpD, Geranylgeranyl pyrophosphate synthase esdpD (A0A8D5M3Y5; by similarity)
- Rattus norvegicus (Rat): Fdps, Farnesyl pyrophosphate synthase (P05369); Ggps1, Geranylgeranyl pyrophosphate synthase (Q6F596)
- Schizosaccharomyces pombe (strain 972 / ATCC 24843) (Fission yeast): fps1, Farnesyl pyrophosphate synthase (O14230; physiological direction left-to-right; curator inference; PMID:17596513); spo9, Geranylgeranyl pyrophosphate synthase (O59703)
- Sinapis alba (White mustard) (Brassica hirta): GGPS1, Geranylgeranyl pyrophosphate synthase, chloroplastic/chromoplastic (Q43133)
- Sordaria araneosa (Pleurage araneosa): sdnC, Geranylgeranyl diphosphate synthase sdnC (A0A1B4XBK0; by similarity)
- Virgaria nigra (Botrytis nigra): Geranylgeranyl pyrophosphate synthase vniC (P9WEF2; by similarity)
- Zea mays (Maize): FPS, Farnesyl pyrophosphate synthase (P49353)
- Zymoseptoria tritici (strain CBS 115943 / IPO323) (Speckled leaf blotch fungus) (Septoria tritici): GGS2, Geranylgeranyl pyrophosphate synthase 2 (F9WWF1; by similarity); GGS1, Geranylgeranyl pyrophosphate synthase 1 (F9WZD2; by similarity); GGS3, Geranylgeranyl pyrophosphate synthase 3 (F9XLC1; by similarity)

Literature: PMID:16698791, PMID:16684881
